dePillis2013 - Mathematical modeling of regulatory T cell effects on renal cell carcinoma treatment (BioModels BIOMD0000000908)

Organism: Homo sapiens
Publication: doi:10.3934/dcdsb.2013.18.915, doi:10.1080/17486700802216301
Annotated as: NCIT:C17837

Mathematical modeling of regulatory T cell effects on renal cell carcinoma treatment
Lisette dePillis 1, , Trevor Caldwell 2, , Elizabeth Sarapata 2, and Heather Williams 2, 1.
Department of Mathematics, Harvey Mudd College, Claremont, CA 91711 2.
Harvey Mudd College, Claremont, CA 91711, United States, United States, United States
Abstract
We present a mathematical model to study the effects of the regulatory T cells (Treg) on Renal Cell Carcinoma (RCC) treatment with sunitinib. The drug sunitinib inhibits the natural self-regulation of the immune system, allowing the effector components of the immune system to function for longer periods of time. This mathematical model builds upon our non-linear ODE model by de Pillis et al. (2009) [13] to incorporate sunitinib treatment, regulatory T cell dynamics, and RCC-specific parameters. The model also elucidates the roles of certain RCC-specific parameters in determining key differences between in silico patients whose immune profiles allowed them to respond well to sunitinib treatment, and those whose profiles did not. Simulations from our model are able to produce results that reflect clinical outcomes to sunitinib treatment such as: (1) sunitinib treatments following standard protocols led to improved tumor control (over no treatment) in about 40% of patients; (2) sunitinib treatments at double the standard dose led to a greater response rate in about 15% the patient population; (3) simulations of patient response indicated improved responses to sunitinib treatment when the patient's immune strength scaling and the immune system strength coefficients parameters were low, allowing for a slightly stronger natural immune response. Keywords: Renal cell carcinoma, mathematical modeling., sunitinib, immune system, regulatory T cells.

Compartments: compartment (size 1)

Species
- T: initial 4.662e+09; NCIT:C12922
- N: initial 2.5e+08; BTO:0000914
- L: initial 526800; NCIT:C12543
- R: initial 3.52e+08; NCIT:C78829
- C: initial 2.14e+09; NCIT:C12922
- I: initial 1173; NCIT:C20507
- S: initial 0; NCIT:C71622

Reactions
1. Increase in total tumor cell population in number of cells: (nothing) => T
   rate = compartment * Function_for_increase_in_the_total_tumor_cell_population_in_number_of_cells(a, T, b)
   NCIT:C25533
2. Removal of tumor cell from the system by immune cells: T => (nothing)
   modifiers: R (lowers the rate), N (raises the rate)
   rate = compartment * Function_for_removal_of_tumor_cell_from_the_system_by_immune_cells(c, delta_T, R, N, T, D)
   NCIT:C64914
3. Increase in number of Natural killer cell per litre of blood: (nothing) => N
   modifiers: C, I
   rate = compartment * Function_for_increase_in_the_number_of_natural_killer_cell_per_litre_of_blood(f, C, N, p_N, I, g_N, e_f)
   NCIT:C25533
4. Removal of natural killer cell from the system: N => (nothing)
   modifier: T (raises the rate)
   rate = compartment * Function_of_removal_of_natural_killer_cell(p, N, T)
   NCIT:C64914
5. Increase in the number of CD8+ T cell per litre of blood: (nothing) => L
   modifiers: N (raises the rate), C (raises the rate), T (raises the rate), I (raises the rate)
   rate = compartment * Function_for_Increase_in_the_number_of_CD8__T_cell_per_litre_of_blood(r_1, N, r_2, C, T, p_I, L, I, g_I, j, k)
   NCIT:C25533
6. Decrease in the number of CD8+ T cell: L => (nothing)
   modifiers: T (raises the rate), R (raises the rate), I (raises the rate)
   rate = compartment * Function_for_decrease_in_the_number_of_CD8__T_cell(m, L, q, T, z, R, I, kappa)
   NCIT:C64914
7. Increase in the number of Treg cells per litre of blood: (nothing) => R
   modifiers: C, I
   rate = compartment * Function_for_increase_in_the_number_of_Treg_cells_per_litre_of_blood(u, C, R, p_R, I, g_R, w_u)
   NCIT:C25533
8. Decrease in the number of Treg cells: R => (nothing)
   modifier: S
   rate = compartment * Function_for_decrease_in_the_number_of_Treg_cells(H_R, delta_R, S, R)
   NCIT:C64914
9. Increase in the concentration of lymphocyte per litre of blood not including NK cells, CD8+ T cells and regulatory T cells: (nothing) => C
   rate = compartment * Function_for_increase_in_the_concentration_of_lymphocyte(beta, C, alpha_beta)
   NCIT:C25533
10. Increase in the concentration of IL-2 per litre of blood: (nothing) => I
   modifiers: C (raises the rate), L (raises the rate)
   rate = compartment * Function_for_increase_in_the_concentration_of_IL_2_per_litre_of_blood(phi, C, w, L, I, zeta)
   NCIT:C25533
11. Decrease in the concentration of IL-2 per lite of blood: I => (nothing)
   rate = compartment * Function_for_decrease_in_the_concentration_of_IL_2_per_litre_of_blood(mu_I, I)
   NCIT:C64914
12. Injecting the concentration of sunitinib per litre of body volume: (nothing) => S
   rate = compartment * Function_for_injecting_the_concentration_of_sunitinib_per_litre_of_body_volume(vs)
   NCIT:C25533
13. Sunitinib not working per day per litre of body volume: S => (nothing)
   rate = compartment * Function_for_Sunitinib_not_working_per_litre_of_body_volume(n, S)
   NCIT:C25533

Rules and equations
- D = ModelValue_1 * (Metabolite_2 / Metabolite_0)^ModelValue_2 / (ModelValue_3 + (Metabolite_2 / Metabolite_0)^ModelValue_2)

Functions
- Function_for_increase_in_the_number_of_Treg_cells_per_litre_of_blood(u, C, R, p_R, I, g_R, w_u) = u * (w_u * C - R) + p_R * R * I / (g_R + I)
- Function_for_increase_in_the_total_tumor_cell_population_in_number_of_cells(a, T, b) = a * T * (1 - b * T)
- Function_for_increase_in_the_concentration_of_lymphocyte(beta, C, alpha_beta) = beta * (alpha_beta - C)
- Function_for_increase_in_the_concentration_of_IL_2_per_litre_of_blood(phi, C, w, L, I, zeta) = phi * C + w * L * I / (zeta + I)
- Function_of_removal_of_natural_killer_cell(p, N, T) = p * N * T
- Function_for_increase_in_the_number_of_natural_killer_cell_per_litre_of_blood(f, C, N, p_N, I, g_N, e_f) = f * (e_f * C - N) + p_N * N * I / (g_N + I)
- Function_for_decrease_in_the_number_of_CD8__T_cell(m, L, q, T, z, R, I, kappa) = m * L + q * L * T + z * L * L * R * I / (kappa + I)
- Function_for_removal_of_tumor_cell_from_the_system_by_immune_cells(c, delta_T, R, N, T, D) = c * exp((-delta_T) * R) * N * T + D * T
- Function_for_decrease_in_the_concentration_of_IL_2_per_litre_of_blood(mu_I, I) = mu_I * I
- Function_for_Sunitinib_not_working_per_litre_of_body_volume(n, S) = (-n) * S
- Function_for_injecting_the_concentration_of_sunitinib_per_litre_of_body_volume(vs) = vs
- Function_for_Increase_in_the_number_of_CD8__T_cell_per_litre_of_blood(r1, N, r2, C, T, p_I, L, I, g_I, j, k) = (r1 * N + r2 * C) * T + p_I * L * I / (g_I + I) + j * T / (k + T) * L
- Function_for_decrease_in_the_number_of_Treg_cells(H_R, delta_R, S, R) = H_R * (1 - exp((-delta_R) * S)) * R

Parameters
d = 1.7; l = 1.7; s = 0.035; a = 0.2065; b = 2.145e-10; c = 8.68e-10; delta_T = 1.59e-09; e_f = 0.1168; f = 0.0125; p = 6.682e-14; p_N = 0.0668; C_0 (C) = 2.14e+09
g_N = 250360; m = 0.009; q = 3.422e-10; r_1 = 6.682e-12; r_2 = 1e-15; p_I = 1.111; g_I = 2503.6; z = 2.3085e-13; kappa = 2503.6; j = 0.1245; k = 2.019e+07; w_u = 0.0122
u = 0.03851; p_R = 0.03598; g_R = 11.027; H_R = 0.227; delta_R = 50.02; alpha_beta = 2.14e+09; beta = 0.0063; mu_I = 11.7427; w = 0.05314; phi = 3.594e-07; zeta = 2503.6; n = 0.277
vs = 0; Metabolite_2 (Initial for L) = 526800; Metabolite_0 (Initial for T) = 4.662e+09; ModelValue_1 (Initial for d) = 1.7; ModelValue_2 (Initial for l) = 1.7; ModelValue_3 (Initial for s) = 0.035

Initial assignments
- Metabolite_2 = L
- Metabolite_0 = T
- ModelValue_1 = d
- ModelValue_2 = l
- ModelValue_3 = s